Curated chemical-gene interactions, Comparative Toxicogenomics Database
Organism: organism not stated

The compound results in decreased activity of protein:
- ABCB1 (PMID 21600273)

Interactions in context:
- [the compound results in decreased activity of ABCB1 protein] which results in increased abundance of asoxime chloride (PMID 21600273)

Compound: tariquidar (MeSH C402343)
